The telomerase signaling pathway is oppositely modulated in platyfish (A) compared to medaka (B) and zebrafish (C) following FL exposure
The Transcriptional Response of Skin to Fluorescent Light Exposure in Viviparous (Xiphophorus) and Oviparous (Danio, Oryzias) Fishes. Mikki Boswell, et al. Comp Biochem Physiol C Toxicol Pharmacol. ;208:77-86. PMC5889750, F8

The telomerase signaling pathway is oppositely modulated in platyfish (A) compared to medaka (B) and zebrafish (C) following FL exposure. The opposite modulation of the HDAC regulator (boxed in yellow) is predicted to be responsible for the opposite modulation of the telomerase signaling pathway. In each plot, molecules shaded in green represent down modulated transcripts and molecules shaded in red represent up-modulated transcripts (Fold Change see ). Functions shaded in blue are predicted to be suppressed and in orange are induced (IPA z-score -2.0 platyfish, 2.1 medaka and 2.3 zebrafish).

Text mining of the figure suggests these Homo sapiens genes: SHE, TERT, AR
